SynGO synapse annotation of Itgb1
GO-CAM causal activity model. Organism: Rattus norvegicus.
Rationale: 30/4/2018 Pim Fig.3: "β1 and β3 integrins control GlyR lateral diffusion" Fig.4: "β1 and β3 integrins modulate GlyR confinement and dwell time at synapses" Fig.5: "β1 and β3 integrins control gephyrin amount and exchanges at synapses" Literal: "Altogether, our data indicate that the modulation of gephyrin synaptic turnover by β1 and β3 integrins controls the dwell time and the number of GlyRs at synapses.". Experimental description: "Primary cultures of spinal cord neurons were prepared from embryonic Sprague Dawley rats at day 14", Online methods

Annotated activities:
1. activity of Itgb1 [PMID 20935643]
   part of: maintenance of postsynaptic specialization structure (occurs in glycinergic synapse (part of spinal cord)) [PMID 20935643]

Gene products: Itgb1